RHEA:44284: octanoyl-CoA + 2 malonyl-CoA + 2 H(+) = 4-hydroxy-6-heptylpyran-2-one + 2 CO2 + 3 CoA

Left side:
- octanoyl-CoA [octanoyl-CoA(4−)]: CHEBI:57386; formula C29H46N7O17P3S, charge -4; SMILES CCCCCCCC(=O)SCCNC(=O)CCNC(=O)[C@H](O)C(C)(C)COP(=O)([O-])OP(=O)([O-])OC[C@H]1O[C@@H](n2cnc3c(N)ncnc32)[C@H](O)[C@@H]1OP(=O)([O-])[O-]
- 2 x malonyl-CoA [malonyl-CoA(5−)]: CHEBI:57384; formula C24H33N7O19P3S, charge -5; SMILES CC(C)(COP(=O)([O-])OP(=O)([O-])OC[C@H]1O[C@@H](n2cnc3c(N)ncnc32)[C@H](O)[C@@H]1OP(=O)([O-])[O-])[C@@H](O)C(=O)NCCC(=O)NCCSC(=O)CC(=O)[O-]
- 2 x H(+) [hydron]: CHEBI:15378; formula H, charge 1; SMILES [H+]
Right side:
- 4-hydroxy-6-heptylpyran-2-one: CHEBI:84246; formula C12H18O3, charge 0; SMILES CCCCCCCc1cc(O)cc(=O)o1
- 2 x CO2 [carbon dioxide]: CHEBI:16526; formula CO2, charge 0; SMILES O=C=O
- 3 x CoA [coenzyme A(4−)]: CHEBI:57287; formula C21H32N7O16P3S, charge -4; SMILES CC(C)(COP(=O)([O-])OP(=O)([O-])OC[C@H]1O[C@@H](n2cnc3c(N)ncnc32)[C@H](O)[C@@H]1OP(=O)([O-])[O-])[C@@H](O)C(=O)NCCC(=O)NCCS
Reaction SMILES (left to right): CCCCCCCC(=O)SCCNC(=O)CCNC(=O)[C@H](O)C(C)(C)COP(=O)([O-])OP(=O)([O-])OC[C@H]1O[C@@H](N2C=NC3=C2N=CN=C3N)[C@H](O)[C@@H]1OP(=O)([O-])[O-].CC(C)(COP(=O)([O-])OP(=O)([O-])OC[C@H]1O[C@@H](N2C=NC3=C2N=CN=C3N)[C@H](O)[C@@H]1OP(=O)([O-])[O-])[C@@H](O)C(=O)NCCC(=O)NCCSC(=O)CC(=O)[O-].CC(C)(COP(=O)([O-])OP(=O)([O-])OC[C@H]1O[C@@H](N2C=NC3=C2N=CN=C3N)[C@H](O)[C@@H]1OP(=O)([O-])[O-])[C@@H](O)C(=O)NCCC(=O)NCCSC(=O)CC(=O)[O-].[H+].[H+]>>CCCCCCCC1=CC(O)=CC(=O)O1.O=C=O.O=C=O.CC(C)(COP(=O)([O-])OP(=O)([O-])OC[C@H]1O[C@@H](N2C=NC3=C2N=CN=C3N)[C@H](O)[C@@H]1OP(=O)([O-])[O-])[C@@H](O)C(=O)NCCC(=O)NCCS.CC(C)(COP(=O)([O-])OP(=O)([O-])OC[C@H]1O[C@@H](N2C=NC3=C2N=CN=C3N)[C@H](O)[C@@H]1OP(=O)([O-])[O-])[C@@H](O)C(=O)NCCC(=O)NCCS.CC(C)(COP(=O)([O-])OP(=O)([O-])OC[C@H]1O[C@@H](N2C=NC3=C2N=CN=C3N)[C@H](O)[C@@H]1OP(=O)([O-])[O-])[C@@H](O)C(=O)NCCC(=O)NCCS
Status: approved, chemically balanced.

Enzymes curated in Swiss-Prot (1 proteins, 1 organisms):
- Mycobacterium tuberculosis (strain ATCC 25618 / H37Rv): pks18, Alpha-pyrone synthesis polyketide synthase-like Pks18 (P9WPF1; physiological direction left-to-right; experimental; PMID:15286723)

Literature: PMID:15286723
